Activation, PPARα leads to Activation, LXR alpha
Key event relationship 535, AOP-Wiki
Upstream event: Activation, PPARα
Downstream event: Activation, LXR alpha

Part of:
- NFE2L2/FXR activation leading to hepatic steatosis (AOP 61)